MAP3K14 (mitogen-activated protein kinase kinase kinase 14)
Homo sapiens, PhosphoSitePlus regulatory sites

Protein type: EC 2.7.11.25; KINASE; Kinase, protein; Protein kinase, STE; Protein kinase, Ser/Thr (non-receptor)
UniProt: Q99558

Modified sites with a known effect (6):
- T559 phosphorylation: TGDYIPGtETHMAPE | domain Pkinase | function: enzymatic activity, induced | process: transcription, altered | PMID 9742107
- S814 phosphorylation: DDSEKNPsKASQSSR | function: protein degradation | note: IKKA-dependent destabilization of Nik | PMID 20501937
- S817 phosphorylation: EKNPSKAsQSSRDTL | function: protein degradation | note: IKKA-dependent destabilization of Nik | PMID 20501937
- S820 phosphorylation: PSKASQSsRDTLSSG | function: protein degradation | note: IKKA-dependent destabilization of Nik | PMID 20501937
- K862 ubiquitylation: PSYFNGVkVQIQSLN | function: protein degradation | PMID 30018073
- K882 ubiquitylation: IREFHRVkVGDIATG | function: protein degradation | PMID 30018073
